lactose degradation I

Organisms with evidence: Staphylococcus aureus, Escherichia coli str. K-12 substr. MG1655, Escherichia coli O157:H7
Source: MetaCyc
The source copy stores no step order; order and directions below are inferred from shared metabolites.

Reaction steps:
1. an [HPr protein]-Nπ-phospho-L-histidine + lactose [out] => lactose 6'-phosphate + an [HPr]-L-histidine (EC 2.7.1.207; RXN-15085)
   no enzyme is linked to this step in the database
2. lactose 6'-phosphate + H2O => D-galactopyranose 6-phosphate + D-glucopyranose (EC 3.2.1.85; LACTOSE6P-HYDROXY-RXN)
   enzyme: phospho-β-galactosidase [Staphylococcus aureus], encoded by lacG (P11175); inhibited by Cu2+, Hg2+, Mn2+
3. D-galactopyranose 6-phosphate <=> D-tagatofuranose 6-phosphate (EC 5.3.1.26; LACTOSE-6-PHOSPHATE-ISOMERASE-RXN)
   enzyme: D-galactose-6-phosphate isomerase [Staphylococcus aureus], encoded by lacA (P0C1R5) + lacB (P0C1R6)
4. D-tagatofuranose 6-phosphate + ATP => H+ + D-tagatofuranose 1,6-bisphosphate + ADP (EC 2.7.1.144; TAGAKIN-RXN)
   enzyme: tagatose-6-phosphate kinase [Escherichia coli], encoded by pfkB (b1723); located in cytosol
   enzyme: 6-phosphotagatose kinase [Escherichia coli], encoded by pfkA (Z5460)
   enzyme: D-tagatose-6-phosphate kinase [Staphylococcus aureus], encoded by lacC (MW2119); cofactors: Mg2+; activated by K+, ammonium, Rb+, Cs+; inhibited by Na+, Li+
5. D-tagatofuranose 1,6-bisphosphate => glycerone phosphate + D-glyceraldehyde 3-phosphate (EC 4.1.2.40; TAGAALDOL-RXN)
   enzyme: tagatose-1,6-bisphosphate aldolase [Escherichia coli], encoded by gatY (b2096) + gatZ (b2095); located in cytosol
   enzyme: tagatose-1,6-bisphosphate aldolase [Escherichia coli], encoded by kbaY (b3137) + kbaZ (b3132); cofactors: Zn2+; located in cytosol
   enzyme: D-tagatose-1,6-diphosphate aldolase [Staphylococcus aureus], encoded by lacD (SA1994); inhibited by sodium tetrahydridoborate
   enzyme: D-tagatose-1,6-bisphosphate aldolase [Escherichia coli], encoded by kbaZ (Z4484) + kbaY (Z4491)

Genes (11): lacG, lacA, lacB, pfkB, pfkA, lacC, gatY, gatZ, kbaY, kbaZ, lacD

Identifier: LACTOSECAT-PWY
Synonyms: lactose 6-P degradation I; lactose 6-phosphate degradation; lactose 6'-phosphate degradation
Pathway class: Galactose Degradation; Lactose Degradation
Linked pathways: lactose 6'-phosphate -> an [HPr protein]-Nπ-phospho-L-histidine + lactose [out] => lactose 6'-phosphate + an [HPr]-L-histidine
Expected taxonomic range: Bacillota
